Reaction: H+ + NADPH + Oleoyl-[acyl-carrier protein] <-> NADP+ + Holo-[acyl-carrier protein] + cis-9-Octadecenal (SABIO-RK)

Synechococcus elongatus: long-chain acyl-[acyl-carrier-protein] reductase (EC 1.2.1.80), Synpcc7942_1594 (Q54765). Source: Microbial biosynthesis of alkanes (PMID 20671186).
  - H+ + NADPH + Oleoyl-[acyl-carrier protein] => Holo-[acyl-carrier protein] + NADP+ + cis-9-Octadecenal; cofactor Mg2+; recombinant; pH 7.5, 37 °C; Vmax 2.111e-09 ± 2.222e-10 M s^-1, concentration(NADPH) 0.002 M, concentration(Oleoyl-[acyl-carrier protein]) 1e-05 to 0.001 M, concentration(unknown compound) 1e-05 M, Km(Oleoyl-[acyl-carrier protein]) 7.9e-06 ± 2.8e-06 M